A biosynthetic gene cluster
Organism: Kitasatospora sp. (NCBI taxon 1871188)
Biosynthetic class: PKS; NRPS, Type I
Locus: MT419890.1. Evidence linking the locus to the compound: Heterologous expression
Annotation: completeness unknown, quality questionable.

Genes, in cluster order
QWM97859.1 (509 aa, - strand): MFS transporter. predicted role: transport
QWM97860.1 (345 aa, + strand): AsnC family transcriptional regulator. predicted role: regulatory
cftE (QWM97861.1; 292 aa, + strand): fatty acid hydroxylase family protein
cftB (QWM97862.1; 3180 aa, + strand): hybrid non-ribosomal peptide synthetase/type I polyketide synthase. predicted role: biosynthetic; domain order PKS_KS(Hybrid-KS) - PKS_AT - PKS_DH - PKS_KR - PKS_PP - Condensation_LCL - AMP-binding - PP-binding - Thioesterase
cftA (QWM97863.1; 419 aa, + strand): cytochrome P450. predicted role: biosynthetic, additional; domains p450
cftC (QWM97864.1; 608 aa, + strand): NAD(P)/FAD-dependent oxidoreductase. predicted role: biosynthetic, additional
cftD (QWM97865.1; 352 aa, + strand): NADP-dependent oxidoreductase. predicted role: biosynthetic, additional; domain order PKS_ER
QWM97866.1 (193 aa, - strand): TrmH family RNA methyltransferase
QWM97867.1 (214 aa, - strand): methyltransferase domain-containing protein

References: PMID 32915576, doi:10.1021/acs.jnatprod.0c00900

This cluster makes clifednamide D, clifednamide E, clifednamide F, clifednamide G and 3 more (MIBiG BGC0002434).

Compounds
clifednamide D: SMILES CC(=O)[C@H]1[C@@H]2C=C[C@@H]3[C@@H](C/C=C\C(N)=O)[C@H](/C=C/C(O)=C4C(=O)N[C@@H](CCC(=O)O)C4=O)C[C@@H]3[C@H]2C[C@H]1C; database ids npatlas:NPA029427
clifednamide E: SMILES C[C@@H]1C[C@H]2[C@@H](C=C[C@@H]3[C@H]4C/C=C\C(=O)NCC[C@H](O)[C@@H]5NC(=O)C(=C(O)/C=C/[C@@H]4C[C@@H]32)C5=O)[C@@H]1C(=O)CO; database ids npatlas:NPA029428
clifednamide F: SMILES CC(=O)[C@H]1[C@@H]2C=C[C@@H]3/C=C/C=C/C(=O)NCCC[C@@H]4NC(=O)C(=C(O)/C=C/C=C/[C@@H]3[C@H]2C[C@H]1C)C4=O; database ids npatlas:NPA029429
clifednamide G: SMILES CC(=O)[C@H]1[C@@H]2C=C[C@H](/C=C/C=C/C(N)=O)[C@H](/C=C/C=C/C(O)=C3C(=O)N[C@@H](CCC(=O)O)C3=O)[C@H]2C[C@H]1C; database ids npatlas:NPA029430
clifednamide H: SMILES CC[C@H]1[C@@H]2C=C[C@H](/C=C/C=C/C(N)=O)[C@H](/C=C/C=C/C(O)=C3C(=O)N[C@@H](CCC(=O)O)C3=O)[C@H]2C[C@H]1C; database ids npatlas:NPA029431
clifednamide I: SMILES CC(=O)[C@H]1[C@@H]2C=C[C@@H]3/C=C/C=C/C(=O)NCC[C@H](O)[C@@H]4NC(=O)C(=C(O)/C=C/C=C/[C@@H]3[C@H]2C[C@H]1C)C4=O; database ids npatlas:NPA029432
clifednamide J: SMILES CC(O)[C@H]1[C@@H]2C=C[C@@H]3/C=C/C=C/C(=O)NCC[C@H](O)[C@@H]4NC(=O)C(=C(O)/C=C/C=C/[C@@H]3[C@H]2C[C@H]1C)C4=O; database ids npatlas:NPA029433